Glycerophospholipid metabolism in Ogataea polymorpha (part 2 of 3)
Subsystem of hanpo-GEM, a genome-scale metabolic model of Ogataea polymorpha. It holds 271 reactions and 8 genes.

91. MLCL (2-18:1, 3-16:1, 4-16:1):PC (1-18:0, 2-16:1) acyltransferase, mitochondrial membrane, EC 2.3.1.23
   monolysocardiolipin (2-18:1, 3-16:1, 4-16:1) + phosphatidylcholine (1-18:0, 2-16:1) <-> cardiolipin (1-16:1, 2-18:1, 3-16:1, 4-16:1) + 1-acylglycerophosphocholine (18:0)  (mitochondrial membrane)
   Genes: Hanpo2_17521
   Evidence: PMID 22345606

92. MLCL (2-18:1, 3-16:1, 4-16:1):PC (1-18:1, 2-16:1) acyltransferase, mitochondrial membrane, EC 2.3.1.23
   monolysocardiolipin (2-18:1, 3-16:1, 4-16:1) + phosphatidylcholine (1-18:1, 2-16:1) <-> cardiolipin (1-16:1, 2-18:1, 3-16:1, 4-16:1) + 1-acylglycerophosphocholine (18:1)  (mitochondrial membrane)
   Genes: Hanpo2_17521
   Evidence: PMID 22345606

93. MLCL (1-16:1, 2-18:1, 4-16:1):PC (1-16:1, 2-16:1) acyltransferase, mitochondrial membrane, EC 2.3.1.23
   monolysocardiolipin (1-16:1, 2-18:1, 4-16:1) + phosphatidylcholine (1-16:1, 2-16:1) <-> cardiolipin (1-16:1, 2-18:1, 3-16:1, 4-16:1) + 1-acylglycerophosphocholine (16:1)  (mitochondrial membrane)
   Genes: Hanpo2_17521
   Evidence: PMID 22345606

94. MLCL (1-16:1, 2-18:1, 4-16:1):PC (1-18:0, 2-16:1) acyltransferase, mitochondrial membrane, EC 2.3.1.23
   monolysocardiolipin (1-16:1, 2-18:1, 4-16:1) + phosphatidylcholine (1-18:0, 2-16:1) <-> cardiolipin (1-16:1, 2-18:1, 3-16:1, 4-16:1) + 1-acylglycerophosphocholine (18:0)  (mitochondrial membrane)
   Genes: Hanpo2_17521
   Evidence: PMID 22345606

95. MLCL (1-16:1, 2-18:1, 4-16:1):PC (1-18:1, 2-16:1) acyltransferase, mitochondrial membrane, EC 2.3.1.23
   monolysocardiolipin (1-16:1, 2-18:1, 4-16:1) + phosphatidylcholine (1-18:1, 2-16:1) <-> cardiolipin (1-16:1, 2-18:1, 3-16:1, 4-16:1) + 1-acylglycerophosphocholine (18:1)  (mitochondrial membrane)
   Genes: Hanpo2_17521
   Evidence: PMID 22345606

96. MLCL (2-18:1, 3-16:0, 4-16:1):PC (1-18:1, 2-16:1) acyltransferase, mitochondrial membrane, EC 2.3.1.23
   monolysocardiolipin (2-18:1, 3-16:0, 4-16:1) + phosphatidylcholine (1-18:1, 2-16:1) <-> cardiolipin (1-16:1, 2-18:1, 3-16:0, 4-16:1) + 1-acylglycerophosphocholine (18:1)  (mitochondrial membrane)
   Genes: Hanpo2_17521
   Evidence: PMID 22345606

97. MLCL (2-18:1, 3-16:0, 4-16:1):PC (1-16:0, 2-16:1) acyltransferase, mitochondrial membrane, EC 2.3.1.23
   monolysocardiolipin (2-18:1, 3-16:0, 4-16:1) + phosphatidylcholine (1-16:0, 2-16:1) <-> cardiolipin (1-16:1, 2-18:1, 3-16:0, 4-16:1) + 1-acylglycerophosphocholine (16:0)  (mitochondrial membrane)
   Genes: Hanpo2_17521
   Evidence: PMID 22345606

98. MLCL (2-18:1, 3-16:0, 4-16:1):PC (1-18:0, 2-16:1) acyltransferase, mitochondrial membrane, EC 2.3.1.23
   monolysocardiolipin (2-18:1, 3-16:0, 4-16:1) + phosphatidylcholine (1-18:0, 2-16:1) <-> cardiolipin (1-16:1, 2-18:1, 3-16:0, 4-16:1) + 1-acylglycerophosphocholine (18:0)  (mitochondrial membrane)
   Genes: Hanpo2_17521
   Evidence: PMID 22345606

99. MLCL (2-18:1, 3-16:0, 4-16:1):PC (1-18:0, 2-18:1) acyltransferase, mitochondrial membrane, EC 2.3.1.23
   monolysocardiolipin (2-18:1, 3-16:0, 4-16:1) + phosphatidylcholine (1-18:0, 2-18:1) <-> 1-acylglycerophosphocholine (18:0) + cardiolipin (1-18:1, 2-18:1, 3-16:0, 4-16:1)  (mitochondrial membrane)
   Genes: Hanpo2_17521
   Evidence: PMID 22345606

100. MLCL (2-18:1, 3-16:1, 4-16:1):PC (1-18:0, 2-18:1) acyltransferase, mitochondrial membrane, EC 2.3.1.23
   monolysocardiolipin (2-18:1, 3-16:1, 4-16:1) + phosphatidylcholine (1-18:0, 2-18:1) <-> 1-acylglycerophosphocholine (18:0) + cardiolipin (1-18:1, 2-18:1, 3-16:1, 4-16:1)  (mitochondrial membrane)
   Genes: Hanpo2_17521
   Evidence: PMID 22345606

101. MLCL (2-18:1, 3-18:0, 4-16:1):PC (1-18:0, 2-16:1) acyltransferase, mitochondrial membrane, EC 2.3.1.23
   monolysocardiolipin (2-18:1, 3-18:0, 4-16:1) + phosphatidylcholine (1-18:0, 2-16:1) <-> cardiolipin (1-16:1, 2-18:1, 3-18:0, 4-16:1) + 1-acylglycerophosphocholine (18:0)  (mitochondrial membrane)
   Genes: Hanpo2_17521
   Evidence: PMID 22345606

102. CL (1-16:1, 2-18:1, 3-18:0, 4-16:1) phospholipase (3-position), mitochondrial membrane, EC 3.5.1.-
   H2O + cardiolipin (1-16:1, 2-18:1, 3-18:0, 4-16:1) -> H+ + stearate + monolysocardiolipin (1-16:1, 2-18:1, 4-16:1)  (mitochondrial membrane)
   Genes: Hanpo2_44972
   Evidence: PMID 22345606

103. MLCL (1-16:1, 2-18:1, 4-16:1):PC (1-16:0, 2-18:1) acyltransferase, mitochondrial membrane, EC 2.3.1.23
   monolysocardiolipin (1-16:1, 2-18:1, 4-16:1) + phosphatidylcholine (1-16:0, 2-18:1) <-> cardiolipin (1-16:1, 2-18:1, 3-18:1, 4-16:1) + 1-acylglycerophosphocholine (16:0)  (mitochondrial membrane)
   Genes: Hanpo2_17521
   Evidence: PMID 22345606

104. MLCL (2-18:1, 3-18:1, 4-16:1):PC (1-16:0, 2-16:1) acyltransferase, mitochondrial membrane, EC 2.3.1.23
   monolysocardiolipin (2-18:1, 3-18:1, 4-16:1) + phosphatidylcholine (1-16:0, 2-16:1) <-> cardiolipin (1-16:1, 2-18:1, 3-18:1, 4-16:1) + 1-acylglycerophosphocholine (16:0)  (mitochondrial membrane)
   Genes: Hanpo2_17521
   Evidence: PMID 22345606

105. MLCL (2-18:1, 3-18:1, 4-16:1):PC (1-16:1, 2-16:1) acyltransferase, mitochondrial membrane, EC 2.3.1.23
   monolysocardiolipin (2-18:1, 3-18:1, 4-16:1) + phosphatidylcholine (1-16:1, 2-16:1) <-> cardiolipin (1-16:1, 2-18:1, 3-18:1, 4-16:1) + 1-acylglycerophosphocholine (16:1)  (mitochondrial membrane)
   Genes: Hanpo2_17521
   Evidence: PMID 22345606

106. MLCL (2-18:1, 3-18:1, 4-16:1):PC (1-18:0, 2-16:1) acyltransferase, mitochondrial membrane, EC 2.3.1.23
   monolysocardiolipin (2-18:1, 3-18:1, 4-16:1) + phosphatidylcholine (1-18:0, 2-16:1) <-> cardiolipin (1-16:1, 2-18:1, 3-18:1, 4-16:1) + 1-acylglycerophosphocholine (18:0)  (mitochondrial membrane)
   Genes: Hanpo2_17521
   Evidence: PMID 22345606

107. MLCL (2-18:1, 3-18:1, 4-16:1):PC (1-18:1, 2-16:1) acyltransferase, mitochondrial membrane, EC 2.3.1.23
   monolysocardiolipin (2-18:1, 3-18:1, 4-16:1) + phosphatidylcholine (1-18:1, 2-16:1) <-> cardiolipin (1-16:1, 2-18:1, 3-18:1, 4-16:1) + 1-acylglycerophosphocholine (18:1)  (mitochondrial membrane)
   Genes: Hanpo2_17521
   Evidence: PMID 22345606

108. MLCL (1-16:1, 2-18:1, 4-16:1):PC (1-16:1, 2-18:1) acyltransferase, mitochondrial membrane, EC 2.3.1.23
   monolysocardiolipin (1-16:1, 2-18:1, 4-16:1) + phosphatidylcholine (1-16:1, 2-18:1) <-> cardiolipin (1-16:1, 2-18:1, 3-18:1, 4-16:1) + 1-acylglycerophosphocholine (16:1)  (mitochondrial membrane)
   Genes: Hanpo2_17521
   Evidence: PMID 22345606

109. MLCL (1-16:1, 2-18:1, 4-16:1):PC (1-18:0, 2-18:1) acyltransferase, mitochondrial membrane, EC 2.3.1.23
   monolysocardiolipin (1-16:1, 2-18:1, 4-16:1) + phosphatidylcholine (1-18:0, 2-18:1) <-> cardiolipin (1-16:1, 2-18:1, 3-18:1, 4-16:1) + 1-acylglycerophosphocholine (18:0)  (mitochondrial membrane)
   Genes: Hanpo2_17521
   Evidence: PMID 22345606

110. MLCL (1-16:1, 2-18:1, 4-16:1):PC (1-18:1, 2-18:1) acyltransferase, mitochondrial membrane, EC 2.3.1.23
   monolysocardiolipin (1-16:1, 2-18:1, 4-16:1) + phosphatidylcholine (1-18:1, 2-18:1) <-> cardiolipin (1-16:1, 2-18:1, 3-18:1, 4-16:1) + 1-acylglycerophosphocholine (18:1)  (mitochondrial membrane)
   Genes: Hanpo2_17521
   Evidence: PMID 22345606

111. MLCL (2-18:1, 3-16:0, 4-16:1):PC (1-18:1, 2-18:1) acyltransferase, mitochondrial membrane, EC 2.3.1.23
   monolysocardiolipin (2-18:1, 3-16:0, 4-16:1) + phosphatidylcholine (1-18:1, 2-18:1) <-> 1-acylglycerophosphocholine (18:1) + cardiolipin (1-18:1, 2-18:1, 3-16:0, 4-16:1)  (mitochondrial membrane)
   Genes: Hanpo2_17521
   Evidence: PMID 22345606

112. MLCL (2-18:1, 3-16:1, 4-16:1):PC (1-18:1, 2-18:1) acyltransferase, mitochondrial membrane, EC 2.3.1.23
   monolysocardiolipin (2-18:1, 3-16:1, 4-16:1) + phosphatidylcholine (1-18:1, 2-18:1) <-> 1-acylglycerophosphocholine (18:1) + cardiolipin (1-18:1, 2-18:1, 3-16:1, 4-16:1)  (mitochondrial membrane)
   Genes: Hanpo2_17521
   Evidence: PMID 22345606

113. MLCL (2-18:1, 3-18:0, 4-16:1):PC (1-18:1, 2-16:1) acyltransferase, mitochondrial membrane, EC 2.3.1.23
   monolysocardiolipin (2-18:1, 3-18:0, 4-16:1) + phosphatidylcholine (1-18:1, 2-16:1) <-> cardiolipin (1-16:1, 2-18:1, 3-18:0, 4-16:1) + 1-acylglycerophosphocholine (18:1)  (mitochondrial membrane)
   Genes: Hanpo2_17521
   Evidence: PMID 22345606

114. MLCL (2-18:1, 3-18:0, 4-16:1):PC (1-16:0, 2-16:1) acyltransferase, mitochondrial membrane, EC 2.3.1.23
   monolysocardiolipin (2-18:1, 3-18:0, 4-16:1) + phosphatidylcholine (1-16:0, 2-16:1) <-> cardiolipin (1-16:1, 2-18:1, 3-18:0, 4-16:1) + 1-acylglycerophosphocholine (16:0)  (mitochondrial membrane)
   Genes: Hanpo2_17521
   Evidence: PMID 22345606

115. MLCL (2-18:1, 3-18:0, 4-16:1):PC (1-16:1, 2-16:1) acyltransferase, mitochondrial membrane, EC 2.3.1.23
   monolysocardiolipin (2-18:1, 3-18:0, 4-16:1) + phosphatidylcholine (1-16:1, 2-16:1) <-> cardiolipin (1-16:1, 2-18:1, 3-18:0, 4-16:1) + 1-acylglycerophosphocholine (16:1)  (mitochondrial membrane)
   Genes: Hanpo2_17521
   Evidence: PMID 22345606

116. MLCL (2-18:1, 3-16:0, 4-16:1):PC (1-16:1, 2-18:1) acyltransferase, mitochondrial membrane, EC 2.3.1.23
   monolysocardiolipin (2-18:1, 3-16:0, 4-16:1) + phosphatidylcholine (1-16:1, 2-18:1) <-> 1-acylglycerophosphocholine (16:1) + cardiolipin (1-18:1, 2-18:1, 3-16:0, 4-16:1)  (mitochondrial membrane)
   Genes: Hanpo2_17521
   Evidence: PMID 22345606

117. MLCL (2-18:1, 3-16:1, 4-16:1):PC (1-16:1, 2-18:1) acyltransferase, mitochondrial membrane, EC 2.3.1.23
   monolysocardiolipin (2-18:1, 3-16:1, 4-16:1) + phosphatidylcholine (1-16:1, 2-18:1) <-> 1-acylglycerophosphocholine (16:1) + cardiolipin (1-18:1, 2-18:1, 3-16:1, 4-16:1)  (mitochondrial membrane)
   Genes: Hanpo2_17521
   Evidence: PMID 22345606

118. MLCL (2-18:1, 3-18:0, 4-16:1):PC (1-16:1, 2-18:1) acyltransferase, mitochondrial membrane, EC 2.3.1.23
   monolysocardiolipin (2-18:1, 3-18:0, 4-16:1) + phosphatidylcholine (1-16:1, 2-18:1) <-> 1-acylglycerophosphocholine (16:1) + cardiolipin (1-18:1, 2-18:1, 3-18:0, 4-16:1)  (mitochondrial membrane)
   Genes: Hanpo2_17521
   Evidence: PMID 22345606

119. MLCL (2-18:1, 3-18:1, 4-16:1):PC (1-16:1, 2-18:1) acyltransferase, mitochondrial membrane, EC 2.3.1.23
   monolysocardiolipin (2-18:1, 3-18:1, 4-16:1) + phosphatidylcholine (1-16:1, 2-18:1) <-> 1-acylglycerophosphocholine (16:1) + cardiolipin (1-18:1, 2-18:1, 3-18:1, 4-16:1)  (mitochondrial membrane)
   Genes: Hanpo2_17521
   Evidence: PMID 22345606

120. MLCL (2-18:1, 3-16:0, 4-18:1):PC (1-16:1, 2-16:1) acyltransferase, mitochondrial membrane, EC 2.3.1.23
   monolysocardiolipin (2-18:1, 3-16:0, 4-18:1) + phosphatidylcholine (1-16:1, 2-16:1) <-> cardiolipin (1-16:1, 2-18:1, 3-16:0, 4-18:1) + 1-acylglycerophosphocholine (16:1)  (mitochondrial membrane)
   Genes: Hanpo2_17521
   Evidence: PMID 22345606

121. CL (1-16:1, 2-18:1, 3-16:0, 4-18:1) phospholipase (3-position), mitochondrial membrane, EC 3.5.1.-
   H2O + cardiolipin (1-16:1, 2-18:1, 3-16:0, 4-18:1) -> H+ + palmitate + monolysocardiolipin (1-16:1, 2-18:1, 4-18:1)  (mitochondrial membrane)
   Genes: Hanpo2_44972
   Evidence: PMID 22345606

122. MLCL (1-16:1, 2-18:1, 4-18:1):PC (1-16:0, 2-16:1) acyltransferase, mitochondrial membrane, EC 2.3.1.23
   monolysocardiolipin (1-16:1, 2-18:1, 4-18:1) + phosphatidylcholine (1-16:0, 2-16:1) <-> cardiolipin (1-16:1, 2-18:1, 3-16:1, 4-18:1) + 1-acylglycerophosphocholine (16:0)  (mitochondrial membrane)
   Genes: Hanpo2_17521
   Evidence: PMID 22345606

123. MLCL (2-18:1, 3-16:1, 4-18:1):PC (1-16:0, 2-16:1) acyltransferase, mitochondrial membrane, EC 2.3.1.23
   monolysocardiolipin (2-18:1, 3-16:1, 4-18:1) + phosphatidylcholine (1-16:0, 2-16:1) <-> cardiolipin (1-16:1, 2-18:1, 3-16:1, 4-18:1) + 1-acylglycerophosphocholine (16:0)  (mitochondrial membrane)
   Genes: Hanpo2_17521
   Evidence: PMID 22345606

124. MLCL (2-18:1, 3-16:1, 4-18:1):PC (1-16:1, 2-16:1) acyltransferase, mitochondrial membrane, EC 2.3.1.23
   monolysocardiolipin (2-18:1, 3-16:1, 4-18:1) + phosphatidylcholine (1-16:1, 2-16:1) <-> cardiolipin (1-16:1, 2-18:1, 3-16:1, 4-18:1) + 1-acylglycerophosphocholine (16:1)  (mitochondrial membrane)
   Genes: Hanpo2_17521
   Evidence: PMID 22345606

125. MLCL (2-18:1, 3-16:1, 4-18:1):PC (1-18:0, 2-16:1) acyltransferase, mitochondrial membrane, EC 2.3.1.23
   monolysocardiolipin (2-18:1, 3-16:1, 4-18:1) + phosphatidylcholine (1-18:0, 2-16:1) <-> cardiolipin (1-16:1, 2-18:1, 3-16:1, 4-18:1) + 1-acylglycerophosphocholine (18:0)  (mitochondrial membrane)
   Genes: Hanpo2_17521
   Evidence: PMID 22345606

126. MLCL (2-18:1, 3-16:1, 4-18:1):PC (1-18:1, 2-16:1) acyltransferase, mitochondrial membrane, EC 2.3.1.23
   monolysocardiolipin (2-18:1, 3-16:1, 4-18:1) + phosphatidylcholine (1-18:1, 2-16:1) <-> cardiolipin (1-16:1, 2-18:1, 3-16:1, 4-18:1) + 1-acylglycerophosphocholine (18:1)  (mitochondrial membrane)
   Genes: Hanpo2_17521
   Evidence: PMID 22345606

127. MLCL (1-16:1, 2-18:1, 4-18:1):PC (1-16:1, 2-16:1) acyltransferase, mitochondrial membrane, EC 2.3.1.23
   monolysocardiolipin (1-16:1, 2-18:1, 4-18:1) + phosphatidylcholine (1-16:1, 2-16:1) <-> cardiolipin (1-16:1, 2-18:1, 3-16:1, 4-18:1) + 1-acylglycerophosphocholine (16:1)  (mitochondrial membrane)
   Genes: Hanpo2_17521
   Evidence: PMID 22345606

128. MLCL (1-16:1, 2-18:1, 4-18:1):PC (1-18:0, 2-16:1) acyltransferase, mitochondrial membrane, EC 2.3.1.23
   monolysocardiolipin (1-16:1, 2-18:1, 4-18:1) + phosphatidylcholine (1-18:0, 2-16:1) <-> cardiolipin (1-16:1, 2-18:1, 3-16:1, 4-18:1) + 1-acylglycerophosphocholine (18:0)  (mitochondrial membrane)
   Genes: Hanpo2_17521
   Evidence: PMID 22345606

129. MLCL (1-16:1, 2-18:1, 4-18:1):PC (1-18:1, 2-16:1) acyltransferase, mitochondrial membrane, EC 2.3.1.23
   monolysocardiolipin (1-16:1, 2-18:1, 4-18:1) + phosphatidylcholine (1-18:1, 2-16:1) <-> cardiolipin (1-16:1, 2-18:1, 3-16:1, 4-18:1) + 1-acylglycerophosphocholine (18:1)  (mitochondrial membrane)
   Genes: Hanpo2_17521
   Evidence: PMID 22345606

130. MLCL (2-18:1, 3-18:0, 4-16:1):PC (1-18:1, 2-18:1) acyltransferase, mitochondrial membrane, EC 2.3.1.23
   monolysocardiolipin (2-18:1, 3-18:0, 4-16:1) + phosphatidylcholine (1-18:1, 2-18:1) <-> 1-acylglycerophosphocholine (18:1) + cardiolipin (1-18:1, 2-18:1, 3-18:0, 4-16:1)  (mitochondrial membrane)
   Genes: Hanpo2_17521
   Evidence: PMID 22345606

131. MLCL (2-18:1, 3-18:1, 4-16:1):PC (1-18:1, 2-18:1) acyltransferase, mitochondrial membrane, EC 2.3.1.23
   monolysocardiolipin (2-18:1, 3-18:1, 4-16:1) + phosphatidylcholine (1-18:1, 2-18:1) <-> 1-acylglycerophosphocholine (18:1) + cardiolipin (1-18:1, 2-18:1, 3-18:1, 4-16:1)  (mitochondrial membrane)
   Genes: Hanpo2_17521
   Evidence: PMID 22345606

132. MLCL (2-18:1, 3-16:0, 4-18:1):PC (1-18:1, 2-16:1) acyltransferase, mitochondrial membrane, EC 2.3.1.23
   monolysocardiolipin (2-18:1, 3-16:0, 4-18:1) + phosphatidylcholine (1-18:1, 2-16:1) <-> cardiolipin (1-16:1, 2-18:1, 3-16:0, 4-18:1) + 1-acylglycerophosphocholine (18:1)  (mitochondrial membrane)
   Genes: Hanpo2_17521
   Evidence: PMID 22345606

133. MLCL (2-18:1, 3-16:0, 4-18:1):PC (1-16:0, 2-16:1) acyltransferase, mitochondrial membrane, EC 2.3.1.23
   monolysocardiolipin (2-18:1, 3-16:0, 4-18:1) + phosphatidylcholine (1-16:0, 2-16:1) <-> cardiolipin (1-16:1, 2-18:1, 3-16:0, 4-18:1) + 1-acylglycerophosphocholine (16:0)  (mitochondrial membrane)
   Genes: Hanpo2_17521
   Evidence: PMID 22345606

134. MLCL (2-18:1, 3-16:0, 4-18:1):PC (1-18:0, 2-16:1) acyltransferase, mitochondrial membrane, EC 2.3.1.23
   monolysocardiolipin (2-18:1, 3-16:0, 4-18:1) + phosphatidylcholine (1-18:0, 2-16:1) <-> cardiolipin (1-16:1, 2-18:1, 3-16:0, 4-18:1) + 1-acylglycerophosphocholine (18:0)  (mitochondrial membrane)
   Genes: Hanpo2_17521
   Evidence: PMID 22345606

135. MLCL (2-18:1, 3-18:0, 4-16:1):PC (1-18:0, 2-18:1) acyltransferase, mitochondrial membrane, EC 2.3.1.23
   monolysocardiolipin (2-18:1, 3-18:0, 4-16:1) + phosphatidylcholine (1-18:0, 2-18:1) <-> 1-acylglycerophosphocholine (18:0) + cardiolipin (1-18:1, 2-18:1, 3-18:0, 4-16:1)  (mitochondrial membrane)
   Genes: Hanpo2_17521
   Evidence: PMID 22345606

136. MLCL (2-18:1, 3-18:1, 4-16:1):PC (1-18:0, 2-18:1) acyltransferase, mitochondrial membrane, EC 2.3.1.23
   monolysocardiolipin (2-18:1, 3-18:1, 4-16:1) + phosphatidylcholine (1-18:0, 2-18:1) <-> 1-acylglycerophosphocholine (18:0) + cardiolipin (1-18:1, 2-18:1, 3-18:1, 4-16:1)  (mitochondrial membrane)
   Genes: Hanpo2_17521
   Evidence: PMID 22345606

137. MLCL (2-18:1, 3-16:0, 4-18:1):PC (1-18:0, 2-18:1) acyltransferase, mitochondrial membrane, EC 2.3.1.23
   monolysocardiolipin (2-18:1, 3-16:0, 4-18:1) + phosphatidylcholine (1-18:0, 2-18:1) <-> 1-acylglycerophosphocholine (18:0) + cardiolipin (1-18:1, 2-18:1, 3-16:0, 4-18:1)  (mitochondrial membrane)
   Genes: Hanpo2_17521
   Evidence: PMID 22345606

138. MLCL (2-18:1, 3-16:1, 4-18:1):PC (1-18:0, 2-18:1) acyltransferase, mitochondrial membrane, EC 2.3.1.23
   monolysocardiolipin (2-18:1, 3-16:1, 4-18:1) + phosphatidylcholine (1-18:0, 2-18:1) <-> 1-acylglycerophosphocholine (18:0) + cardiolipin (1-18:1, 2-18:1, 3-16:1, 4-18:1)  (mitochondrial membrane)
   Genes: Hanpo2_17521
   Evidence: PMID 22345606

139. MLCL (1-16:0, 2-16:1, 4-16:1):PC (1-18:0, 2-16:1) acyltransferase, mitochondrial membrane, EC 2.3.1.23
   monolysocardiolipin (1-16:0, 2-16:1, 4-16:1) + phosphatidylcholine (1-18:0, 2-16:1) <-> cardiolipin (1-16:0, 2-16:1, 3-16:1, 4-16:1) + 1-acylglycerophosphocholine (18:0)  (mitochondrial membrane)
   Genes: Hanpo2_17521
   Evidence: PMID 22345606

140. CL (1-16:0, 2-16:1, 3-16:1, 4-16:1) phospholipase (1-position), mitochondrial membrane, EC 3.5.1.-
   H2O + cardiolipin (1-16:0, 2-16:1, 3-16:1, 4-16:1) -> H+ + palmitate + monolysocardiolipin (2-16:1, 3-16:1, 4-16:1)  (mitochondrial membrane)
   Genes: Hanpo2_44972
   Evidence: PMID 22345606

141. MLCL (1-16:0, 2-16:1, 4-16:1):PC (1-16:0, 2-16:1) acyltransferase, mitochondrial membrane, EC 2.3.1.23
   monolysocardiolipin (1-16:0, 2-16:1, 4-16:1) + phosphatidylcholine (1-16:0, 2-16:1) <-> cardiolipin (1-16:0, 2-16:1, 3-16:1, 4-16:1) + 1-acylglycerophosphocholine (16:0)  (mitochondrial membrane)
   Genes: Hanpo2_17521
   Evidence: PMID 22345606

142. MLCL (1-16:0, 2-16:1, 4-16:1):PC (1-16:1, 2-16:1) acyltransferase, mitochondrial membrane, EC 2.3.1.23
   monolysocardiolipin (1-16:0, 2-16:1, 4-16:1) + phosphatidylcholine (1-16:1, 2-16:1) <-> cardiolipin (1-16:0, 2-16:1, 3-16:1, 4-16:1) + 1-acylglycerophosphocholine (16:1)  (mitochondrial membrane)
   Genes: Hanpo2_17521
   Evidence: PMID 22345606

143. MLCL (1-16:0, 2-16:1, 4-16:1):PC (1-18:1, 2-16:1) acyltransferase, mitochondrial membrane, EC 2.3.1.23
   monolysocardiolipin (1-16:0, 2-16:1, 4-16:1) + phosphatidylcholine (1-18:1, 2-16:1) <-> cardiolipin (1-16:0, 2-16:1, 3-16:1, 4-16:1) + 1-acylglycerophosphocholine (18:1)  (mitochondrial membrane)
   Genes: Hanpo2_17521
   Evidence: PMID 22345606

144. MLCL (2-18:1, 3-16:0, 4-18:1):PC (1-18:1, 2-18:1) acyltransferase, mitochondrial membrane, EC 2.3.1.23
   monolysocardiolipin (2-18:1, 3-16:0, 4-18:1) + phosphatidylcholine (1-18:1, 2-18:1) <-> 1-acylglycerophosphocholine (18:1) + cardiolipin (1-18:1, 2-18:1, 3-16:0, 4-18:1)  (mitochondrial membrane)
   Genes: Hanpo2_17521
   Evidence: PMID 22345606

145. MLCL (2-18:1, 3-16:1, 4-18:1):PC (1-18:1, 2-18:1) acyltransferase, mitochondrial membrane, EC 2.3.1.23
   monolysocardiolipin (2-18:1, 3-16:1, 4-18:1) + phosphatidylcholine (1-18:1, 2-18:1) <-> 1-acylglycerophosphocholine (18:1) + cardiolipin (1-18:1, 2-18:1, 3-16:1, 4-18:1)  (mitochondrial membrane)
   Genes: Hanpo2_17521
   Evidence: PMID 22345606

146. MLCL (1-16:0, 2-16:1, 4-16:1):PC (1-18:1, 2-18:1) acyltransferase, mitochondrial membrane, EC 2.3.1.23
   monolysocardiolipin (1-16:0, 2-16:1, 4-16:1) + phosphatidylcholine (1-18:1, 2-18:1) <-> cardiolipin (1-16:0, 2-16:1, 3-18:1, 4-16:1) + 1-acylglycerophosphocholine (18:1)  (mitochondrial membrane)
   Genes: Hanpo2_17521
   Evidence: PMID 22345606

147. CL (1-16:0, 2-16:1, 3-18:1, 4-16:1) phospholipase (1-position), mitochondrial membrane, EC 3.5.1.-
   H2O + cardiolipin (1-16:0, 2-16:1, 3-18:1, 4-16:1) -> H+ + palmitate + monolysocardiolipin (2-16:1, 3-18:1, 4-16:1)  (mitochondrial membrane)
   Genes: Hanpo2_44972
   Evidence: PMID 22345606

148. MLCL (1-16:0, 2-16:1, 4-16:1):PC (1-16:0, 2-18:1) acyltransferase, mitochondrial membrane, EC 2.3.1.23
   monolysocardiolipin (1-16:0, 2-16:1, 4-16:1) + phosphatidylcholine (1-16:0, 2-18:1) <-> cardiolipin (1-16:0, 2-16:1, 3-18:1, 4-16:1) + 1-acylglycerophosphocholine (16:0)  (mitochondrial membrane)
   Genes: Hanpo2_17521
   Evidence: PMID 22345606

149. MLCL (1-16:0, 2-16:1, 4-16:1):PC (1-16:1, 2-18:1) acyltransferase, mitochondrial membrane, EC 2.3.1.23
   monolysocardiolipin (1-16:0, 2-16:1, 4-16:1) + phosphatidylcholine (1-16:1, 2-18:1) <-> cardiolipin (1-16:0, 2-16:1, 3-18:1, 4-16:1) + 1-acylglycerophosphocholine (16:1)  (mitochondrial membrane)
   Genes: Hanpo2_17521
   Evidence: PMID 22345606

150. MLCL (1-16:0, 2-16:1, 4-16:1):PC (1-18:0, 2-18:1) acyltransferase, mitochondrial membrane, EC 2.3.1.23
   monolysocardiolipin (1-16:0, 2-16:1, 4-16:1) + phosphatidylcholine (1-18:0, 2-18:1) <-> cardiolipin (1-16:0, 2-16:1, 3-18:1, 4-16:1) + 1-acylglycerophosphocholine (18:0)  (mitochondrial membrane)
   Genes: Hanpo2_17521
   Evidence: PMID 22345606

151. MLCL (1-16:0, 2-16:1, 4-18:1):PC (1-18:0, 2-16:1) acyltransferase, mitochondrial membrane, EC 2.3.1.23
   monolysocardiolipin (1-16:0, 2-16:1, 4-18:1) + phosphatidylcholine (1-18:0, 2-16:1) <-> cardiolipin (1-16:0, 2-16:1, 3-16:1, 4-18:1) + 1-acylglycerophosphocholine (18:0)  (mitochondrial membrane)
   Genes: Hanpo2_17521
   Evidence: PMID 22345606

152. CL (1-16:0, 2-16:1, 3-16:1, 4-18:1) phospholipase (1-position), mitochondrial membrane, EC 3.5.1.-
   H2O + cardiolipin (1-16:0, 2-16:1, 3-16:1, 4-18:1) -> H+ + palmitate + monolysocardiolipin (2-16:1, 3-16:1, 4-18:1)  (mitochondrial membrane)
   Genes: Hanpo2_44972
   Evidence: PMID 22345606

153. MLCL (1-16:0, 2-16:1, 4-18:1):PC (1-16:0, 2-16:1) acyltransferase, mitochondrial membrane, EC 2.3.1.23
   monolysocardiolipin (1-16:0, 2-16:1, 4-18:1) + phosphatidylcholine (1-16:0, 2-16:1) <-> cardiolipin (1-16:0, 2-16:1, 3-16:1, 4-18:1) + 1-acylglycerophosphocholine (16:0)  (mitochondrial membrane)
   Genes: Hanpo2_17521
   Evidence: PMID 22345606

154. MLCL (1-16:0, 2-16:1, 4-18:1):PC (1-16:1, 2-16:1) acyltransferase, mitochondrial membrane, EC 2.3.1.23
   monolysocardiolipin (1-16:0, 2-16:1, 4-18:1) + phosphatidylcholine (1-16:1, 2-16:1) <-> cardiolipin (1-16:0, 2-16:1, 3-16:1, 4-18:1) + 1-acylglycerophosphocholine (16:1)  (mitochondrial membrane)
   Genes: Hanpo2_17521
   Evidence: PMID 22345606

155. MLCL (1-16:0, 2-16:1, 4-18:1):PC (1-18:1, 2-16:1) acyltransferase, mitochondrial membrane, EC 2.3.1.23
   monolysocardiolipin (1-16:0, 2-16:1, 4-18:1) + phosphatidylcholine (1-18:1, 2-16:1) <-> cardiolipin (1-16:0, 2-16:1, 3-16:1, 4-18:1) + 1-acylglycerophosphocholine (18:1)  (mitochondrial membrane)
   Genes: Hanpo2_17521
   Evidence: PMID 22345606

156. MLCL (1-16:0, 2-16:1, 4-18:1):PC (1-18:1, 2-18:1) acyltransferase, mitochondrial membrane, EC 2.3.1.23
   monolysocardiolipin (1-16:0, 2-16:1, 4-18:1) + phosphatidylcholine (1-18:1, 2-18:1) <-> 1-acylglycerophosphocholine (18:1) + cardiolipin (1-16:0, 2-16:1, 3-18:1, 4-18:1)  (mitochondrial membrane)
   Genes: Hanpo2_17521
   Evidence: PMID 22345606

157. MLCL (1-16:1, 2-16:1, 4-18:1):PC (1-18:1, 2-18:1) acyltransferase, mitochondrial membrane, EC 2.3.1.23
   monolysocardiolipin (1-16:1, 2-16:1, 4-18:1) + phosphatidylcholine (1-18:1, 2-18:1) <-> 1-acylglycerophosphocholine (18:1) + cardiolipin (1-16:1, 2-16:1, 3-18:1, 4-18:1)  (mitochondrial membrane)
   Genes: Hanpo2_17521
   Evidence: PMID 22345606

158. MLCL (1-18:0, 2-16:1, 4-16:1):PC (1-18:1, 2-16:1) acyltransferase, mitochondrial membrane, EC 2.3.1.23
   monolysocardiolipin (1-18:0, 2-16:1, 4-16:1) + phosphatidylcholine (1-18:1, 2-16:1) <-> cardiolipin (1-18:0, 2-16:1, 3-16:1, 4-16:1) + 1-acylglycerophosphocholine (18:1)  (mitochondrial membrane)
   Genes: Hanpo2_17521
   Evidence: PMID 22345606

159. CL (1-18:0, 2-16:1, 3-16:1, 4-16:1) phospholipase (1-position), mitochondrial membrane, EC 3.5.1.-
   H2O + cardiolipin (1-18:0, 2-16:1, 3-16:1, 4-16:1) -> H+ + monolysocardiolipin (2-16:1, 3-16:1, 4-16:1) + stearate  (mitochondrial membrane)
   Genes: Hanpo2_44972
   Evidence: PMID 22345606

160. MLCL (1-18:0, 2-16:1, 4-16:1):PC (1-16:0, 2-16:1) acyltransferase, mitochondrial membrane, EC 2.3.1.23
   monolysocardiolipin (1-18:0, 2-16:1, 4-16:1) + phosphatidylcholine (1-16:0, 2-16:1) <-> cardiolipin (1-18:0, 2-16:1, 3-16:1, 4-16:1) + 1-acylglycerophosphocholine (16:0)  (mitochondrial membrane)
   Genes: Hanpo2_17521
   Evidence: PMID 22345606

161. MLCL (1-18:0, 2-16:1, 4-16:1):PC (1-16:1, 2-16:1) acyltransferase, mitochondrial membrane, EC 2.3.1.23
   monolysocardiolipin (1-18:0, 2-16:1, 4-16:1) + phosphatidylcholine (1-16:1, 2-16:1) <-> cardiolipin (1-18:0, 2-16:1, 3-16:1, 4-16:1) + 1-acylglycerophosphocholine (16:1)  (mitochondrial membrane)
   Genes: Hanpo2_17521
   Evidence: PMID 22345606

162. MLCL (1-18:0, 2-16:1, 4-16:1):PC (1-18:0, 2-16:1) acyltransferase, mitochondrial membrane, EC 2.3.1.23
   monolysocardiolipin (1-18:0, 2-16:1, 4-16:1) + phosphatidylcholine (1-18:0, 2-16:1) <-> cardiolipin (1-18:0, 2-16:1, 3-16:1, 4-16:1) + 1-acylglycerophosphocholine (18:0)  (mitochondrial membrane)
   Genes: Hanpo2_17521
   Evidence: PMID 22345606

163. MLCL (1-16:0, 2-16:1, 4-18:1):PC (1-18:0, 2-18:1) acyltransferase, mitochondrial membrane, EC 2.3.1.23
   monolysocardiolipin (1-16:0, 2-16:1, 4-18:1) + phosphatidylcholine (1-18:0, 2-18:1) <-> 1-acylglycerophosphocholine (18:0) + cardiolipin (1-16:0, 2-16:1, 3-18:1, 4-18:1)  (mitochondrial membrane)
   Genes: Hanpo2_17521
   Evidence: PMID 22345606

164. MLCL (1-16:1, 2-16:1, 4-18:1):PC (1-18:0, 2-18:1) acyltransferase, mitochondrial membrane, EC 2.3.1.23
   monolysocardiolipin (1-16:1, 2-16:1, 4-18:1) + phosphatidylcholine (1-18:0, 2-18:1) <-> 1-acylglycerophosphocholine (18:0) + cardiolipin (1-16:1, 2-16:1, 3-18:1, 4-18:1)  (mitochondrial membrane)
   Genes: Hanpo2_17521
   Evidence: PMID 22345606

165. MLCL (1-18:0, 2-16:1, 4-16:1):PC (1-18:0, 2-18:1) acyltransferase, mitochondrial membrane, EC 2.3.1.23
   monolysocardiolipin (1-18:0, 2-16:1, 4-16:1) + phosphatidylcholine (1-18:0, 2-18:1) <-> cardiolipin (1-18:0, 2-16:1, 3-18:1, 4-16:1) + 1-acylglycerophosphocholine (18:0)  (mitochondrial membrane)
   Genes: Hanpo2_17521
   Evidence: PMID 22345606

166. CL (1-18:0, 2-16:1, 3-18:1, 4-16:1) phospholipase (1-position), mitochondrial membrane, EC 3.5.1.-
   H2O + cardiolipin (1-18:0, 2-16:1, 3-18:1, 4-16:1) -> H+ + monolysocardiolipin (2-16:1, 3-18:1, 4-16:1) + stearate  (mitochondrial membrane)
   Genes: Hanpo2_44972
   Evidence: PMID 22345606

167. MLCL (1-18:0, 2-16:1, 4-16:1):PC (1-16:0, 2-18:1) acyltransferase, mitochondrial membrane, EC 2.3.1.23
   monolysocardiolipin (1-18:0, 2-16:1, 4-16:1) + phosphatidylcholine (1-16:0, 2-18:1) <-> cardiolipin (1-18:0, 2-16:1, 3-18:1, 4-16:1) + 1-acylglycerophosphocholine (16:0)  (mitochondrial membrane)
   Genes: Hanpo2_17521
   Evidence: PMID 22345606

168. MLCL (1-18:0, 2-16:1, 4-16:1):PC (1-16:1, 2-18:1) acyltransferase, mitochondrial membrane, EC 2.3.1.23
   monolysocardiolipin (1-18:0, 2-16:1, 4-16:1) + phosphatidylcholine (1-16:1, 2-18:1) <-> cardiolipin (1-18:0, 2-16:1, 3-18:1, 4-16:1) + 1-acylglycerophosphocholine (16:1)  (mitochondrial membrane)
   Genes: Hanpo2_17521
   Evidence: PMID 22345606

169. MLCL (1-18:0, 2-16:1, 4-16:1):PC (1-18:1, 2-18:1) acyltransferase, mitochondrial membrane, EC 2.3.1.23
   monolysocardiolipin (1-18:0, 2-16:1, 4-16:1) + phosphatidylcholine (1-18:1, 2-18:1) <-> cardiolipin (1-18:0, 2-16:1, 3-18:1, 4-16:1) + 1-acylglycerophosphocholine (18:1)  (mitochondrial membrane)
   Genes: Hanpo2_17521
   Evidence: PMID 22345606

170. MLCL (1-18:0, 2-16:1, 4-18:1):PC (1-18:1, 2-16:1) acyltransferase, mitochondrial membrane, EC 2.3.1.23
   monolysocardiolipin (1-18:0, 2-16:1, 4-18:1) + phosphatidylcholine (1-18:1, 2-16:1) <-> cardiolipin (1-18:0, 2-16:1, 3-16:1, 4-18:1) + 1-acylglycerophosphocholine (18:1)  (mitochondrial membrane)
   Genes: Hanpo2_17521
   Evidence: PMID 22345606

171. CL (1-18:0, 2-16:1, 3-16:1, 4-18:1) phospholipase (1-position), mitochondrial membrane, EC 3.5.1.-
   H2O + cardiolipin (1-18:0, 2-16:1, 3-16:1, 4-18:1) -> H+ + monolysocardiolipin (2-16:1, 3-16:1, 4-18:1) + stearate  (mitochondrial membrane)
   Genes: Hanpo2_44972
   Evidence: PMID 22345606

172. MLCL (1-18:0, 2-16:1, 4-18:1):PC (1-16:0, 2-16:1) acyltransferase, mitochondrial membrane, EC 2.3.1.23
   monolysocardiolipin (1-18:0, 2-16:1, 4-18:1) + phosphatidylcholine (1-16:0, 2-16:1) <-> cardiolipin (1-18:0, 2-16:1, 3-16:1, 4-18:1) + 1-acylglycerophosphocholine (16:0)  (mitochondrial membrane)
   Genes: Hanpo2_17521
   Evidence: PMID 22345606

173. MLCL (1-18:0, 2-16:1, 4-18:1):PC (1-16:1, 2-16:1) acyltransferase, mitochondrial membrane, EC 2.3.1.23
   monolysocardiolipin (1-18:0, 2-16:1, 4-18:1) + phosphatidylcholine (1-16:1, 2-16:1) <-> cardiolipin (1-18:0, 2-16:1, 3-16:1, 4-18:1) + 1-acylglycerophosphocholine (16:1)  (mitochondrial membrane)
   Genes: Hanpo2_17521
   Evidence: PMID 22345606

174. MLCL (1-18:0, 2-16:1, 4-18:1):PC (1-18:0, 2-16:1) acyltransferase, mitochondrial membrane, EC 2.3.1.23
   monolysocardiolipin (1-18:0, 2-16:1, 4-18:1) + phosphatidylcholine (1-18:0, 2-16:1) <-> cardiolipin (1-18:0, 2-16:1, 3-16:1, 4-18:1) + 1-acylglycerophosphocholine (18:0)  (mitochondrial membrane)
   Genes: Hanpo2_17521
   Evidence: PMID 22345606

175. MLCL (1-18:0, 2-16:1, 4-18:1):PC (1-18:0, 2-18:1) acyltransferase, mitochondrial membrane, EC 2.3.1.23
   monolysocardiolipin (1-18:0, 2-16:1, 4-18:1) + phosphatidylcholine (1-18:0, 2-18:1) <-> 1-acylglycerophosphocholine (18:0) + cardiolipin (1-18:0, 2-16:1, 3-18:1, 4-18:1)  (mitochondrial membrane)
   Genes: Hanpo2_17521
   Evidence: PMID 22345606

176. MLCL (1-18:1, 2-16:1, 4-18:1):PC (1-18:0, 2-18:1) acyltransferase, mitochondrial membrane, EC 2.3.1.23
   monolysocardiolipin (1-18:1, 2-16:1, 4-18:1) + phosphatidylcholine (1-18:0, 2-18:1) <-> 1-acylglycerophosphocholine (18:0) + cardiolipin (1-18:1, 2-16:1, 3-18:1, 4-18:1)  (mitochondrial membrane)
   Genes: Hanpo2_17521
   Evidence: PMID 22345606

177. MLCL (1-16:0, 2-18:1, 4-16:1):PC (1-18:0, 2-16:1) acyltransferase, mitochondrial membrane, EC 2.3.1.23
   monolysocardiolipin (1-16:0, 2-18:1, 4-16:1) + phosphatidylcholine (1-18:0, 2-16:1) <-> cardiolipin (1-16:0, 2-18:1, 3-16:1, 4-16:1) + 1-acylglycerophosphocholine (18:0)  (mitochondrial membrane)
   Genes: Hanpo2_17521
   Evidence: PMID 22345606